8-bromoadenosine-3',5'-cyclic monophosphorothioate
Homo sapiens, Comparative Toxicogenomics Database, MeSH C105593

Interactions in context:
- [8-bromoadenosine-3',5'-cyclic monophosphorothioate co-treated with adenosine-3',5'-cyclic phosphorothioate] inhibits the reaction [N(6)-benzoyl-cyclic AMP inhibits the reaction [Tobacco Smoke Pollution analog results in increased secretion of CXCL8 protein]] (PMID 22363678)

Effects on cell and tissue processes:
- 8-bromoadenosine-3',5'-cyclic monophosphorothioate inhibits the reaction [diadenosine pyrophosphate results in decreased apoptotic process], in Neutrophils (PMID 25179165)
